GPM1 (SGD:S000001635)
GO-CAM causal activity model. Organism: Saccharomyces cerevisiae S288C.

Annotated activities:
- GPM1 acts in glycolytic process [mutant phenotype: PMID 11015729]
- GPM1 acts in gluconeogenesis [mutant phenotype: PMID 3033435]
- GPM1 has phosphoglycerate mutase activity [direct assay: PMID 1386023]
Other statements:
- GPM1 (located in cytosol) [direct assay: PMID 3332961]
- GPM1 (located in mitochondrial intermembrane space) [direct assay: PMID 22984289]
- GPM1 (located in mitochondrion) [direct assay: PMID 16962558]